Organism: Homo sapiens

Subunits:
DNA replication licensing factor MCM4 (MCM4, UniProt P33991), EC 3.6.4.12. Acts as component of the MCM2-7 complex (MCM complex) which is the putative replicative helicase essential for 'once per cell cycle' DNA replication initiation and elongation in eukaryotic cells. The active ATPase sites in the MCM2-7 ring are formed through the interaction surfaces of two neighboring subunits such that a critical structure of a conserved arginine finger motif is provided in trans relative to the ATP-binding site of the Walker A box of the adjacent subunit. The six ATPase active sites, however, are likely to contribute differentially to the complex helicase activity.
DNA replication licensing factor MCM6 (MCM6, UniProt Q14566), EC 3.6.4.12. Acts as component of the MCM2-7 complex (MCM complex) which is the putative replicative helicase essential for 'once per cell cycle' DNA replication initiation and elongation in eukaryotic cells. The active ATPase sites in the MCM2-7 ring are formed through the interaction surfaces of two neighboring subunits such that a critical structure of a conserved arginine finger motif is provided in trans relative to the ATP-binding site of the Walker A box of the adjacent subunit. The six ATPase active sites, however, are likely to contribute differentially to the complex helicase activity.
DNA replication licensing factor MCM7 (MCM7, UniProt P33993), EC 3.6.4.12. Acts as component of the MCM2-7 complex (MCM complex) which is the putative replicative helicase essential for 'once per cell cycle' DNA replication initiation and elongation in eukaryotic cells. The active ATPase sites in the MCM2-7 ring are formed through the interaction surfaces of two neighboring subunits such that a critical structure of a conserved arginine finger motif is provided in trans relative to the ATP-binding site of the Walker A box of the adjacent subunit. The six ATPase active sites, however, are likely to contribute differentially to the complex helicase activity. Required for S-phase checkpoint activation upon UV-induced damage.

Enzyme or complex: MCM4-MCM6-MCM7 complex